One subsystem of Published model iRS1563, a genome-scale metabolic model of Zea mays: 18 reactions and 24 genes.
The model file names no subsystems; reactions are grouped by the subsystem or pathway that their identifiers have in BiGG, VMH, KEGG or MetaCyc, so a group may be only a fragment of its pathway.

reaction | equation | compartment | EC | gene rule | PMID
Campest-4-en-3-one,NADPH:steroid 5alpha-reductase | NADPH + H+ + Campest-4-en-3-one → NADP+ + 5alpha-Campestan-3-one | cytoplasm | - | - | -
5alpha-Campestan-3-one,NADPH:brassinosteroid C22alpha-hydroxylase | NADPH + Oxygen + H+ + 5alpha-Campestan-3-one → H2O + NADP+ + 22alpha-Hydroxy-5alpha-campestan-3-one | cytoplasm | - | - | -
rxn11687 | 22alpha-Hydroxy-5alpha-campestan-3-one ⇌ 3-Dehydro-6-deoxoteasterone | cytoplasm | - | LOC100193070 | -
6-Deoxoteasterone:brassinosteroid C3-oxidoreductase | 6-Deoxoteasterone ⇌ 3-Dehydro-6-deoxoteasterone | cytoplasm | - | LOC100274355 or GRMZM2G001314 or LOC100274316 | -
3-Dehydro-6-deoxoteasterone:brassinosteroid C6-oxidase | Oxygen + 3-Dehydro-6-deoxoteasterone → H2O + 3-Dehydroteasterone | cytoplasm | - | LOC542221 | -
Teasterone:brassinosteroid C3-oxidoreductase | Teasterone ⇌ 3-Dehydroteasterone | cytoplasm | - | LOC103648617 or LOC100283790 | -
rxn07305 | 3-Dehydro-6-deoxoteasterone ⇌ 6-Deoxotyphasterol | cytoplasm | - | LOC100280420 or LOC100273876 | -
6-Deoxotyphasterol:brassinosteroid C6-oxidase | Oxygen + 6-Deoxotyphasterol → H2O + Typhasterol | cytoplasm | - | LOC100193476 or (LOC100280321 and LOC100280321 and LOC100280321 and LOC100216722) or (LOC542438 and LOC100280321) | -
6-Oxocampestanol,NADPH:brassinosteroid C22alpha-hydroxylase | NADPH + Oxygen + H+ + 6-Oxocampestanol → H2O + NADP+ + Cathasterone | cytoplasm | - | LOC100281617 | -
6-Deoxo-cathasterone:brassinosteroid C23alpha-hydroxylase | Oxygen + Hydrogen-donor + Cathasterone → H2O + Hydrogen-acceptor + Teasterone | cytoplasm | - | LOC100280079 | -
Campesterol,NADPH:brassinosteroid C22alpha-hydroxylase | NADPH + Oxygen + H+ + Campesterol → H2O + NADP+ + 22alpha-Hydroxy-campesterol | cytoplasm | - | LOC100283993 | -
6-Deoxocastasterone:brassinosteroid C6-oxidase | Oxygen + 6-Deoxocastasterone → H2O + 6alpha-Hydroxy-castasterone | cytoplasm | - | LOC542093 or LOC542093 or LOC542573 | -
rxn07284 | 6alpha-Hydroxy-castasterone → Castasterone | cytoplasm | - | LOC100284448 | -
Campest-4-en-3-one,NADPH:brassinosteroid C22alpha-hydroxylase | NADPH + Oxygen + H+ + Campest-4-en-3-one → H2O + NADP+ + 22alpha-Hydroxy-campest-4-en-3-one | cytoplasm | - | LOC541950 and LOC542030 | -
22alpha-Hydroxy-campest-4-en-3-one,NADPH:steroid 5alpha-reductase | NADPH + H+ + 22alpha-Hydroxy-campest-4-en-3-one → NADP+ + 22alpha-Hydroxy-5alpha-campestan-3-one | cytoplasm | - | LOC100283382 | -
Campesterol,NADPH:brassinosteroid C22alpha-hydroxylase | NADPH + Oxygen + H+ + Campestanol → H2O + NADP+ + 6-Deoxocathasterone | cytoplasm | - | LOC100282911 | -
6-Deoxocathasterone:brassinosteroid C23alpha-hydroxylase | Oxygen + 6-Deoxocathasterone → H2O + 6-Deoxoteasterone | cytoplasm | - | - | -
6-Deoxoteasterone:brassinosteroid C6-oxidase | Oxygen + 6-Deoxoteasterone → H2O + Teasterone | cytoplasm | - | GRMZM2G060470 | -

Subsystem: Brassinosteroid biosynthesis